Organism: Methylobacterium sp. (strain 4-46)

Sub-pathway: D-glyceraldehyde 3-phosphate and acetaldehyde from 2-deoxy-alpha-D-ribose 1-phosphate
Step 1 of 2: Phosphopentomutase, gene deoB (M446_4521), UniProt B0UPC1, EC 5.4.2.7
  2-deoxy-alpha-D-ribose 1-phosphate = 2-deoxy-D-ribose 5-phosphate [RHEA:27658]
  alpha-D-ribose 1-phosphate = D-ribose 5-phosphate [RHEA:18793]
  Cofactors: Mn(2+)
  Location: Cytoplasm
  Function: Isomerase that catalyzes the conversion of deoxy-ribose 1-phosphate (dRib-1-P) and ribose 1-phosphate (Rib-1-P) to deoxy-ribose 5-phosphate (dRib-5-P) and ribose 5-phosphate (Rib-5-P), respectively.
  Evidence for the pathway: by sequence model

Pathway: 2-deoxy-D-ribose 1-phosphate degradation (carbohydrate degradation) in Methylobacterium sp. (strain 4-46).
